Pathway: butanoate metabolism
Organism: Polaromonas sp. (strain JS666 / ATCC BAA-500)

Class: Lipid metabolism

Member: D-(-)-3-hydroxybutyrate oligomer hydrolase, gene Bpro_4732, UniProt Q122D1, EC 3.1.1.22
  (3R)-hydroxybutanoate dimer + H2O = 2 (R)-3-hydroxybutanoate + H(+) [RHEA:10172]
  Location: Secreted
  Evidence for the pathway: by sequence model
